# Manganese
KEGG compound C00034

## Properties
- Formula: Mn
- Exact mass: 54.9380
- Mol weight: 54.94

## Pathways
- Photosynthesis (map00195)
- Metabolic pathways (map01100)
- ABC transporters (map02010)
- Two-component system (map02020)
- Parkinson disease (map05012)

## Comment
- Manganese and manganese compounds
- Usually existing as +2 cations
- Mn2+

## Cross-references
- CAS: 7439-96-5
- PubChem: 3336
- ChEBI: 18291
- J-GLOBAL: J89.952F
